Maresins signaling
Atlas of Inflammation Resolution. Organism: Homo sapiens.

Interactions:
- MaR1 may activate AMPK [cytoplasm] (PMID 29414781)
- LTB4 => LTB4R [cytoplasm] (inhibited by MaR1; PMID 27799313, 29679485)
- MaR1 inhibits TRPV1 [cytoplasm] (PMID 22253477)
- AMPK [cytoplasm] activates SERCA2B [cytoplasm] (PMID 29414781)
- SERCA2B [cytoplasm] inhibits response to endoplasmic reticulum stress [cytoplasm] (PMID 29414781)
- LTB4R [cytoplasm] activates IFNG [cytoplasm] (PMID 24335295)
- LTB4R [cytoplasm] activates IL2 [cytoplasm] (PMID 24335295)
- LTB4R [cytoplasm] activates IL5 [cytoplasm] (PMID 24335295)
- LTB4R [cytoplasm] activates IL10 [cytoplasm] (PMID 24335295)
- LTB4R [cytoplasm] activates NFKB [cytoplasm] (PMID 27830944)
- LTB4R [cytoplasm] => IL4 [cytoplasm] (inhibited by TNF [cytoplasm]; PMID 24335295)
- LTB4R [cytoplasm] => TNF [cytoplasm] (inhibited by IL4 [cytoplasm]; PMID 24335295)
- IFNG [cytoplasm] activates cytokine production involved in inflammatory response [cytoplasm] (PMID 29674943)
- NFKB [cytoplasm] activates ICAM1 [cytoplasm] (PMID 29971543)
- NFKB [cytoplasm] activates VCAM1 [cytoplasm] (PMID 29971543)
- NFKB [cytoplasm] activates TNF [cytoplasm] (PMID 29971543)
- NFKB [cytoplasm] activates MCP1 [cytoplasm] (PMID 29971543)
- NFKB [cytoplasm] activates IL1B [cytoplasm] (PMID 29674943)
- NFKB [cytoplasm] activates IL6 [cytoplasm] (PMID 29674943)
- NFKB [cytoplasm] activates IFNG [cytoplasm] (PMID 29674943)
- TNF [cytoplasm] activates cytokine production involved in inflammatory response [cytoplasm] (PMID 29674943)
- TNF [cytoplasm] activates monocyte extravasation [cytoplasm]
- TNF [cytoplasm] activates monocyte chemotaxis [cytoplasm]
- MCP1 [cytoplasm] activates monocyte extravasation [cytoplasm] (PMID 29971543)
- IL1B [cytoplasm] activates cytokine production involved in inflammatory response [cytoplasm] (PMID 29674943)
- IL6 [cytoplasm] activates cytokine production involved in inflammatory response [cytoplasm] (PMID 29674943)
- TRPV1 [cytoplasm] activates sensory perception of pain [cytoplasm] (PMID 22253477)
- Maresins (MaR1, MaR2, 7-epi-MaR1) may activate PPARA [cytoplasm] (PMID 29971543)
- PPARA [cytoplasm] inhibits NFKB [cytoplasm] (PMID 29971543)
- PPARA [cytoplasm] activates FOXO1 [cytoplasm] (PMID 29971543)
- FOXO1 [cytoplasm] activates ORP150 [cytoplasm] (PMID 29971543)
- ORP150 [cytoplasm] inhibits response to endoplasmic reticulum stress [cytoplasm] (PMID 29971543)
- ORP150 [cytoplasm] inhibits apoptotic process [cytoplasm] (PMID 29971543)
- AGER [cytoplasm] may inhibit NFKB [cytoplasm] (PMID 27830944)

Genes: NFKB1, PPARA, ICAM1, VCAM1, TNF, CCL2, IL2, IL4, IL5, IL10, HYOU1, FOXO1, IL1B, IL6, IFNG, RELA

Small molecules and drugs: MaR1, LTB4, MaR2, 7-epi-MaR1

Outcomes and processes: sensory perception of pain, monocyte chemotaxis, response to endoplasmic reticulum stress, apoptotic process, monocyte extravasation, cytokine production involved in inflammatory response